Organism: Sphingopyxis alaskensis (strain DSM 13593 / LMG 18877 / RB2256) (Sphingomonas alaskensis)

Sub-pathway: L-glutamate and succinate from L-arginine
Step 2 of 5: N-succinylarginine dihydrolase, gene astB (Sala_1941), UniProt Q1GRR9, EC 3.5.3.23
  N(2)-succinyl-L-arginine + 2 H2O + 2 H(+) = N(2)-succinyl-L-ornithine + 2 NH4(+) + CO2 [RHEA:19533]
  Function: Catalyzes the hydrolysis of N(2)-succinylarginine into N(2)-succinylornithine, ammonia and CO(2).
  Evidence for the pathway: by sequence model
Step 4 of 5: N-succinylglutamate 5-semialdehyde dehydrogenase, gene astD (Sala_0773), UniProt Q1GV29, EC 1.2.1.71
  N-succinyl-L-glutamate 5-semialdehyde + NAD(+) + H2O = N-succinyl-L-glutamate + NADH + 2 H(+) [RHEA:10812]
  Function: Catalyzes the NAD-dependent reduction of succinylglutamate semialdehyde into succinylglutamate.
  Evidence for the pathway: by sequence model

Pathway: L-arginine degradation via AST pathway (amino-acid degradation) in Sphingopyxis alaskensis (strain DSM 13593 / LMG 18877 / RB2256) (Sphingomonas alaskensis).
